Class: G protein-coupled receptor

Ligands:
1. Endogenous: ADP (agonist; human; PMID 10578132)
2. Endogenous: ATP (agonist, full agonist; pEC50 4.2-5.6; human; PMID 10578132, 12761346, 12213051)
3. Endogenous: UTP (agonist, full agonist; pEC50 5.2; human; PMID 12761346)
4. Approved drug: suramin (antagonist, family selective; pIC50 4.8-6.0; human; PMID 10578132)
5. 2MeSATP (agonist, full agonist; pEC50 3.7-4.3; human; PMID 10578132)
6. ADPβS (agonist, full agonist, family selective; pEC50 3.8-4.5; human; PMID 10578132)
7. AR-C67085 (agonist, full agonist, selective; pEC50 8.5; human; PMID 10578132, 15893764)
8. ATPγS (agonist, full agonist; pEC50 4.9-5.5; human; PMID 10578132)
9. BzATP (agonist, full agonist; pEC50 5.0-5.1; human; PMID 10578132)
10. NAADP (agonist, full agonist, selective; human; PMID 17707504)
11. NAD (agonist, full agonist, selective; human; PMID 16926152)
12. NF546 (agonist, full agonist, selective; pEC50 6.3; human; PMID 19815812)
13. dATP (agonist, full agonist; pEC50 4.8-5.0; human; PMID 10578132)
14. NF157 (antagonist; pKi 7.3; human; PMID 16250663)
15. NF340 (antagonist; pEC50 7.3-7.7; human; PMID 18404494)
16. NF340 (antagonist, selective; pIC50 6.4-7.1; human; PMID 19815812)
17. reactive blue-2 (antagonist, family selective; pIC50 5.0; human; PMID 10578132)

Rank order of potency: ATP>ADP (Human)

Target: P2Y11 receptor
Family: P2Y receptors
Genes: human P2RY11